hsa-miR-593-3p
Homo sapiens, miRTarBase

Content: experimentally tested microRNA to target interactions; genes are those of the organism named

Repressed targets with strong evidence (2):
- CD274 (CD274 molecule): Luciferase reporter assay, qRT-PCR; PMID 24577056
- PROP1 (PROP paired-like homeobox 1): Western blot, Luciferase reporter assay (site AGAGAC); PMID 25434367

Weak evidence from HITS-CLIP, PMID 19536157 (22):
- RNF217 (ring finger protein 217)
- NLN (neurolysin)
- ELOVL7 (ELOVL fatty acid elongase 7)
- DTX1 (deltex E3 ubiquitin ligase 1)
- TMT1A (thiol methyltransferase 1A)
- EPHB4 (EPH receptor B4)
- FMNL3 (formin like 3)
- MUC17 (mucin 17, cell surface associated)
- SURF6 (surfeit 6)
- ULK2 (unc-51 like autophagy activating kinase 2)
- MACC1 (MET transcriptional regulator MACC1)
- SZT2 (SZT2 subunit of KICSTOR complex)
- THBS2 (thrombospondin 2)
- NPVF (neuropeptide VF precursor)
- MRPS15 (mitochondrial ribosomal protein S15)
- HLA-B (major histocompatibility complex, class I, B)
- ATOSB (atos homolog B)
- OSTM1 (osteoclastogenesis associated transmembrane protein 1)
- BSDC1 (BSD domain containing 1)
- IFNGR2 (interferon gamma receptor 2)
- VMA12 (vacuolar ATPase assembly factor VMA12)
- PALM (paralemmin)

Weak evidence from HITS-CLIP, PMID 21572407 (19):
- KIAA1671 (KIAA1671)
- H6PD (hexose-6-phosphate dehydrogenase/glucose 1-dehydrogenase)
- NUDT4 (nudix hydrolase 4)
- SIRAL2 (SIR2 antiphage like 2)
- GK5 (glycerol kinase 5)
- MRPS14 (mitochondrial ribosomal protein S14)
- TRA2B (transformer 2 beta homolog)
- AXL (AXL receptor tyrosine kinase)
- XPNPEP3 (X-prolyl aminopeptidase 3)
- TMEM170A (transmembrane protein 170A)
- PPFIBP1 (PPFIB scaffold protein 1)
- CFAP97D1 (CFAP97 domain containing 1)
- TIMM50 (translocase of inner mitochondrial membrane 50)
- PDK3 (pyruvate dehydrogenase kinase 3)
- CDC6 (cell division cycle 6)
- CRIPT (CXXC repeat containing interactor of PDZ3 domain)
- ANP32E (acidic nuclear phosphoprotein 32 family member E)
- LIX1L (limb and CNS expressed 1 like)
- AHSA2P (activator of HSP90 ATPase homolog 2, pseudogene)

Weak evidence from HITS-CLIP, PMID 23313552 (28):
SPAG9, AHCY, DCAF16, C5orf15, SLC5A5, CARD8, ZNF574, PHAX, TASOR, AMD1, FRRS1, ZNF394, UBXN7, XIAP, ACAD8, CLN8, TIAL1, TACR3, HHIP, RIMKLB, B4GALT7, APOC3, USP6NL, ICOSLG, SAR1B,
NHLRC2, ZNF708, REL

Weak evidence from HITS-CLIP, PMID 23824327 (33):
- AGTRAP (angiotensin II receptor associated protein)
- B3GALT5 (beta-1,3-galactosyltransferase 5)
- BSND (barttin CLCNK type accessory subunit beta)
- C2CD2L (C2CD2 like)
- CALHM5 (calcium homeostasis modulator family member 5)
- CCL16 (C-C motif chemokine ligand 16)
- CFHR5 (complement factor H related 5)
- CTU1 (cytosolic thiouridylase subunit 1)
- HHAT (hedgehog acyltransferase)
- KIAA0930 (KIAA0930)
- KLF2 (KLF transcription factor 2)
- LRRTM2 (leucine rich repeat transmembrane neuronal 2)
- LSAMP (limbic system associated membrane protein)
- MAGEB4 (MAGE family member B4)
- MC2R (melanocortin 2 receptor)
- MYH11 (myosin heavy chain 11)
- MYO1F (myosin IF)
- NAV2 (neuron navigator 2)
- NCKAP1 (NCK associated protein 1)
- NHERF2 (NHERF family PDZ scaffold protein 2)
- OLIG3 (oligodendrocyte transcription factor 3)
- PDE3A (phosphodiesterase 3A)
- PLEKHA6 (pleckstrin homology domain containing A6)
- PRCP (prolylcarboxypeptidase)
- PTPN3 (protein tyrosine phosphatase non-receptor type 3)
- SLC16A5 (solute carrier family 16 member 5)
- SP9 (Sp9 transcription factor)
- STAT5A (signal transducer and activator of transcription 5A)
- STRN3 (striatin 3)
- SYTL4 (synaptotagmin like 4)
- TAB1 (TGF-beta activated kinase 1 (MAP3K7) binding protein 1)
- UFM1 (ubiquitin fold modifier 1)
- WSCD2 (WSC domain sialate O sulfotransferase 2)

Weak evidence from HITS-CLIP, PMID 24906430 (5):
ABCF3, ACSM2A, CD300E, ERBB2, RREB1

Weak evidence from HITS-CLIP, PMID 27418678 (5):
TECPR1, POTED, SCIN, NUP62, MRPS23

Weak evidence from HITS-CLIP, PMID 28735896 (1):
ANXA6

Weak evidence from PAR-CLIP, HITS-CLIP, PMID 21572407 (2):
IRGQ, ULK1

Weak evidence from PAR-CLIP, PMID 20371350 (2):
DIP2A GJD2

Weak evidence from PAR-CLIP, PMID 21572407 (7):
ARHGAP18 BAMBI MRPS10 RPS15A SLC25A43 TMEM245 ZNF280B

Weak evidence from PAR-CLIP, PMID 22012620 (4):
- PLSCR4 (phospholipid scramblase 4)
- TIMM17A (translocase of inner mitochondrial membrane 17A)
- SOD2 (superoxide dismutase 2)
- FAR2 (fatty acyl-CoA reductase 2)

Weak evidence from PAR-CLIP, PMID 22100165 (3):
IHH, MCF2L2, TPST2

Weak evidence from PAR-CLIP, PMID 22291592 (1):
- STK40 (serine/threonine kinase 40)

Weak evidence from PAR-CLIP, PMID 23446348 (7):
- S1PR2 (sphingosine-1-phosphate receptor 2)
- FHL2 (four and a half LIM domains 2)
- EBNA1BP2 (EBNA1 binding protein 2)
- USP9X (ubiquitin specific peptidase 9 X-linked)
- MAPKAPK5 (MAPK activated protein kinase 5)
- PLA2G2C (phospholipase A2 group IIC)
- RTL8A (retrotransposon Gag like 8A)

Weak evidence from PAR-CLIP, PMID 23592263 (3):
- CCND1 (cyclin D1)
- USP12P1 (USP12 pseudogene 1)
- SF3B3 (splicing factor 3b subunit 3)

Weak evidence from PAR-CLIP, PMID 24398324 (1):
- ODF2L (outer dense fiber of sperm tails 2 like)

Weak evidence from PAR-CLIP, PMID 26701625 (4):
- MAFG (MAF bZIP transcription factor G)
- RBM20 (RNA binding motif protein 20)
- SOCS7 (suppressor of cytokine signaling 7)
- SPECC1L (sperm antigen with calponin homology and coiled-coil domains 1 like)

Weak evidence from PAR-CLIP, PMID 27292025 (17):
- ARHGAP29 (Rho GTPase activating protein 29)
- ATIC (5-aminoimidazole-4-carboxamide ribonucleotide formyltransferase/IMP cyclohydrolase)
- CD3D (CD3 delta subunit of T-cell receptor complex)
- CENPA (centromere protein A)
- CHMP1B (charged multivesicular body protein 1B)
- GPI (glucose-6-phosphate isomerase)
- LDLR (low density lipoprotein receptor)
- LINC01556 (long independently transcribed non-coding RNA 1556)
- NCBP3 (nuclear cap binding subunit 3)
- PSD4 (pleckstrin and Sec7 domain containing 4)
- SLC48A1 (solute carrier family 48 member 1)
- SRP19 (signal recognition particle 19)
- TMED4 (transmembrane p24 trafficking protein 4)
- TPM3 (tropomyosin 3)
- TRUB2 (TruB pseudouridine synthase family member 2)
- ZBTB8A (zinc finger and BTB domain containing 8A)
- ZNF329 (zinc finger protein 329)
